MNXR122663: RXN-9161.c

Reaction: NAD(P) (MNXM137) + CDP-ascarylose (MNXM6204) = NAD(P)H (MNXM162231) + CDP-4-dehydro-3,6-dideoxy-D-glucose epimer (MNXM162669)
Not balanced or not checked.
EC numbers: 1.1.1.M47

The same reaction in each source database:
- MetaCyc RXN-9161: CDP-3,6-dideoxy-D-glycero-4-hexulose + NAD(P)H + H+ => CDP-ascarylose + NAD(P)+
- ModelSEED rxn25405 (RXN-9161.c): H+ + CDP-4-dehydro-3,6-dideoxy-D-glucose epimer + NADH-P-OR-NOP = CDP-ascarylose + NAD-P-OR-NOP
